Reaction: 2 ATP + 2 H2O + Benzoyl-CoA + Reduced acceptor <-> 2 ADP + 2 Phosphate + Acceptor + S-1,5-Cyclohexadiene-1-carboxylate coenzymeA (SABIO-RK)
Pathways: Benzoate degradation; Degradation of aromatic compounds; Metabolic pathways; Microbial metabolism in diverse environments
KEGG Reaction: R02451
MetaNetX Reaction: MNXR151513

Thauera aromatica: benzoyl-CoA reductase (EC 1.3.7.8).
  - ATP + H2O + Reduced acceptor + Benzoyl-CoA => Acceptor + ADP + Phosphate + S-1,5-Cyclohexadiene-1-carboxylate coenzymeA; pH 7.3, 37 °C; concentration(ATP) 0.005 M, concentration(Reduced acceptor) 0.001 M, Km(Benzoyl-CoA) 1.5e-05 to 2e-05 M, concentration(Benzoyl-CoA) 0 to 0.0005 M